# Silmitasertib
Type: chemical
Organism: Homo sapiens
Identifier: CID:24748573

Targets:
1. Silmitasertib (chemical) down-regulates the activity of CSNK2A2 by chemical inhibition. PMID 21159648